xylitol:NADP+ 4-oxidoreductase (L-xylulose-forming)
KEGG reaction R01904

Equation
Xylitol + NADP+ <=> L-Xylulose + NADPH + H+

Compounds
NADPH (C00005, C21H30N7O17P3)
NADP+ (C00006, C21H29N7O17P3)
H+ (C00080, H)
L-Xylulose (C00312, C5H10O5)
Xylitol (C00379, C5H12O5)

Substrate-product pairs
NADPH / NADP+ (RC00001)
L-Xylulose / Xylitol (RC00102)

Pathways
Pentose and glucuronate interconversions (map00040)
Metabolic pathways (map01100)

Modules
Glucuronate pathway (uronate pathway) (M00014)

Enzymes
L-xylulose reductase (EC 1.1.1.10)

Orthologs
L-xylulose reductase (DCXR, K03331): human DCXR
L-xylulose reductase (LXRA, K25879)
L-xylulose reductase (LXR3, K28606)

Cross-references
RHEA: 17028
